Pathway figure: F igure  1.—
Paper: The Ku Complex in Silencing the Cryptic Mating-Type Loci of Saccharomyces cerevisiae. Erin E. Patterson, et al. Genetics. 2008 Oct;180(2):771-783. PMC2567379, F1

Caption: A model of SIR1-dependent and -independent contributions to silencing. The dominant pathway for assembling Sir2–4 chromatin at the HM loci is SIR1 dependent (symbolized by thick arrow from SIR1 to Sir2–4 chromatin). This pathway involves direct protein–protein interactions between Sir1 and silencer-bound proteins, such as ORC, and Sir proteins, such as Sir4. However, it is clear that other SIR1-independent pathway(s) contribute to HM silencing and the ability of Sir2–4 proteins to bind to silencers. These pathways can be revealed only in sir1Δ cells. In a previous study (), we acquired evidence that one such pathway is associated with the cell-cycle regulatory genes FKH1 and CLB5. Genetic analyses described in this previous study provide evidence that FKH1 functions as a positive regulator of this pathway (“?” below FKH1 and CLB5) whereas CLB5 functions as a negative regulator of this pathway. The molecular nature of this pathway is unknown, but we speculate that it might involve mechanisms that control the association of the HM loci with a region of the nuclear periphery where pools of Sir2–4 proteins are concentrated. We propose that this SIR1-independent pathway is the pathway most sensitive to cell-cycle perturbations because, for example, the activities of specific proteins that define this pathway are regulated during the cell cycle. In this study, a genetic screen was performed to identify genes encoding proteins regulated by FKH1 and CLB5 or any additional genes that might contribute to SIR1-independent modes of HM silencing.
